Amt (MGI:MGI:3646700)
GO-CAM causal activity model. Organism: Mus musculus.

Other statements:
- Amt (located in mitochondrion) [high throughput direct assay: PMID 18614015]